Pathway figure: a | Inclusion of exon 26 in the intracellular domain of ErbB4 generates CYT-1, whereas its exclusion gives rise to CYT-2 (Refs ,)
Paper: Neuregulin 1 in neural development, synaptic plasticity and schizophrenia. Lin Mei, et al. Nat Rev Neurosci. ;9(6):437-452. PMC2682371, Fig. 3
Automatic matches of the figure's words to Homo sapiens gene names (unchecked): PIK3CG, PIK3CA, PIK3CB, PIK3CD, PIK3R5, PIK3R4, PIK3R3, PIK3R6, CRX

Caption: a | Inclusion of exon 26 in the intracellular domain of ErbB4 generates CYT-1, whereas its exclusion gives rise to CYT-2 (Refs ,). The extracellular juxtamembrane region of ErbB4 is encoded by either exon 16 or exon 15, to generate JMa or JMb, respectively. Different combinations of CYT-1, CYT-2, JMa and JMb thus create 4 isoforms of ErbB4. Exon numbers are shown on the top of corresponding domain structures. b | CYT-1 contains the motif that binds to the p85 subunit of PI3K and thus activates this kinase. Thus, although both isoforms are coupled to the Raf–MEK–ERK pathway, CYT-1 but not CYT-2 activates PI3K and subsequently Akt, , . Both JMa and JMb can be activated by neuregulin 1 (NRG1) to initiate canonical signalling, but only JMa can be cleaved by tumour necrosis factor-α converting enzyme, , (indicated by the lightning arrow) to generate a soluble extracellular polypeptide, ecto-ErbB4 (which contains the NRG1 binding site), and a carboxy-terminal fragment (ErbB4-CTF). CRD, cysteine-rich domain; TK, tyrosine kinase domain; TM, transmembrane domain.
